Equation: (2E,6E,10E)-geranylgeranyl diphosphate = tsukubadiene + diphosphate
Left side:
- (2E,6E,10E)-geranylgeranyl diphosphate [2-trans,6-trans,10-trans-geranylgeranyl diphosphate(3−)]: CHEBI:58756; formula C20H33O7P2, charge -3; SMILES CC(C)=CCC/C(C)=C/CC/C(C)=C/CC/C(C)=C/COP(=O)([O-])OP(=O)([O-])[O-]
Right side:
- tsukubadiene: CHEBI:137528; formula C20H32, charge 0; SMILES C/C1=C/C[C@H]2C(C)(C)CC[C@]2(C)/C=C2\[C@@H](CC[C@@H]2C)C1
- diphosphate [diphosphate(3−)]: CHEBI:33019; formula HO7P2, charge -3; SMILES O=P([O-])([O-])OP(=O)([O-])O
Reaction SMILES (left to right): CC(C)=CCC/C(C)=C/CC/C(C)=C/CC/C(C)=C/COP(=O)([O-])OP(=O)([O-])[O-]>>[H][C@@]12CC[C@H](C)/C1=C/[C@@]1(C)CCC(C)(C)[C@]1([H])C/C=C(/C)C2.O=P([O-])([O-])OP(=O)([O-])O
Status: approved, chemically balanced.

Enzymes curated in Swiss-Prot (1 proteins, 1 organisms):
- Streptomyces tsukubensis (strain DSM 42081 / NBRC 108919 / NRRL 18488 / 9993): STSU_20912 (I2N045; experimental; PMID:25605043, PMID:28146322)

Literature: PMID:25605043, PMID:28146322

Enzyme classification: EC 4.2.3.159, tsukubadiene synthase
Cross-references: MetaCyc RXN-18786; KEGG R11824
Rhea entry RHEA:53624.
